# THRB (thyroid hormone receptor beta)

Organism: Homo sapiens
Source: TRRUST v2
Content: regulatory links found by sentence-based text mining and checked by hand

Repressed targets (1):
- CGA (glycoprotein hormones, alpha polypeptide): PMID 2480596, 9709914

Targets, direction not stated (1):
- POR (cytochrome p450 oxidoreductase): PMID 21393444
